Regulon: Cg1211 regulon
Species: Corynebacterium efficiens YS-314
Database: RegPrecise 3
Biological process: Metabolite transport
Regulator family: MarR
Regulator locus tag: CE1632
Regulog: Cg1211 - Corynebacteriaceae
Regulator type: Transcription factor
Size: 2 genes in 2 operons
Method: comparative genomics reconstruction; positions are relative to the first gene's start codon

Regulated operons:
Operon cg1211
  Sites: TATTGTATCATGCAATT at -29 (score 5.9); AATTGTATGATACAAAT at -16 (score 5.6)
  cg1211 (CE1632): Predicted drug resistance regulator, MarR family
Operon cg1212
  Sites: ATTTGTATCATACAATT at -183 (score 5.8); AATTGCATGATACAATA at -170 (score 5.8)
  cg1212 (CE1631): Predicted transporter, MFS family
